Sodium-dependent noradrenaline transporter (SLC6A2, UniProt P23975)

Organism: Homo sapiens

Function
Amine transporter. Terminates the action of noradrenaline by its high affinity sodium-dependent reuptake into presynaptic terminals.

Transport
Norepinephrine: Neuron, Extracellular Space => Neuron; Sodium: Neuron, Extracellular Space => Neuron; transporter in Neuron, Cell Membrane

Reactions it takes part in
ATP-binding cassette, sub-family B (MDR/TAP), member 1 => Sodium-dependent noradrenaline transporter + Sodium-dependent serotonin transporter